Pathway figure: Autoimmune Responses in Oncology: Causes and Significance
Paper: Autoimmune Responses in Oncology: Causes and Significance. Halin Bareke, et al. Int J Mol Sci. 2021 Aug;22(15):8030. PMC8347170, F2
Candidate Homo sapiens genes, from OCR of the figure and alias matching: CD86, CD80, CD28

Caption: The breaking of immune tolerance in ICI therapy. (A) ICI can lift the inhibitory signal for the activation of self-reactive lymphocytes (left panel) or prevent the apoptosis of effector self-reactive lymphocytes (right panel). (B) Expression of immune checkpoint molecules on healthy cells can lead to the destruction of self-cells by antibody-mediated mechanisms such as activation of the classical complement pathway and antibody-dependent cellular cytotoxicity (ADCC). (C) The effective immune response against the tumor cells as a result of ICI can lead to high amounts of cell death, which results in the release of many self-antigens in a pro-inflammatory milieu. This can enable the activation of self-reactive lymphocytes, which normally have low avidity and affinity to the cognate self-antigen and a high activation threshold.
